Pathway: L-ascorbate degradation
Organism: Escherichia coli O157:H7 (strain EC4115 / EHEC)

Class: Cofactor degradation

Sub-pathway: D-xylulose 5-phosphate from L-ascorbate
Step 1 of 4: Probable L-ascorbate-6-phosphate lactonase UlaG, gene ulaG (ECH74115_5708), UniProt B5Z2J8, EC 3.1.1.-
  L-ascorbate 6-phosphate + H2O = 3-dehydro-L-gulonate 6-phosphate [RHEA:28803]
  Cofactors: a divalent metal cation
  Location: Cytoplasm
  Function: Probably catalyzes the hydrolysis of L-ascorbate-6-P into 3-keto-L-gulonate-6-P. Is essential for L-ascorbate utilization under anaerobic conditions.
  Evidence for the pathway: by sequence model
Step 2 of 4: 3-keto-L-gulonate-6-phosphate decarboxylase UlaD, gene ulaD (ECH74115_5712), UniProt B5Z2K2, EC 4.1.1.85
  3-dehydro-L-gulonate 6-phosphate + H(+) = L-xylulose 5-phosphate + CO2 [RHEA:14353]
  Cofactors: Mg(2+)
  Function: Catalyzes the decarboxylation of 3-keto-L-gulonate-6-P into L-xylulose-5-P. Is involved in the anaerobic L-ascorbate utilization.
  Evidence for the pathway: by sequence model
Step 3 of 4: L-ribulose-5-phosphate 3-epimerase UlaE, gene ulaE (ECH74115_5713), UniProt B5Z2K3, EC 5.1.3.22
  L-ribulose 5-phosphate = L-xylulose 5-phosphate [RHEA:18497]
  Function: Catalyzes the isomerization of L-xylulose-5-phosphate to L-ribulose-5-phosphate. Is involved in the anaerobic L-ascorbate utilization.
  Evidence for the pathway: by sequence model
Step 4 of 4: L-ribulose-5-phosphate 4-epimerase UlaF, gene ulaF (ECH74115_5714), UniProt B5Z2K4, EC 5.1.3.4
  L-ribulose 5-phosphate = D-xylulose 5-phosphate [RHEA:22368]
  Cofactors: Zn(2+)
  Function: Catalyzes the isomerization of L-ribulose 5-phosphate to D-xylulose 5-phosphate. Is involved in the anaerobic L-ascorbate utilization.
  Evidence for the pathway: by sequence model
